Curated chemical-gene interactions, Comparative Toxicogenomics Database
Organism: organism not stated

Interactions in context:
- the compound binds to and results in increased activity of SSTR5 protein (PMID 15811591)

Compound: L 817818 (MeSH C121853)
